TNFAIP3 (TNF alpha induced protein 3)
Homo sapiens, CollecTRI2

Regulator class: other regulator or complex
Content: signed links from curated resources and from text mining of abstracts (ExTRI2); counts in brackets are statements of an increase or a decrease

Repressed targets (4):
- IRF7 (interferon regulatory factor 7): TRRUST; PMID 20392859
- JUN (Jun proto-oncogene, AP-1 transcription factor subunit): TRRUST; PMID 19124729
- RELA (RELA proto-oncogene, NF-kB subunit): TRRUST; PMID 19124729, 24039598
- NFKB1 (nuclear factor kappa B subunit 1): TRRUST; PMID 19124729, 24039598

Targets with no sign in the literature, given a negative sign by the database's default rules (1):
- SATB1 (SATB homeobox 1): TRRUST; PMID 24039598
